MNXR148736: Acetate:citrate-(pro-3S)-lyase(thiol-form) ligase (AMP-forming)

Reaction: diphosphate + Acetyl-[pcp] + AMP = Holo-[citrate (pro-3S)-lyase] + acetate + ATP
Not balanced or not checked.
Compounds:
- diphosphate (MNXM11; chebi:33019), HO7P2, charge -3, SMILES [H]OP(=O)([O-])OP(=O)([O-])[O-]
- Acetyl-[pcp] (MNXM727672; chebi:2410), C2H3OS*, charge 0, SMILES [*]SC(C)=O
- AMP (MNXM728294; chebi:456215), C10H12N5O7P, charge -2, SMILES NC1=NC=NC2=C1N=CN2[C@@H]1O[C@H](COP(=O)([O-])[O-])[C@@H](O)[C@H]1O
- Holo-[citrate (pro-3S)-lyase] (MNXM162949; keggC:C04298), H4S*, charge 0, SMILES [H]S[*]([H])([H])[H]
- acetate (MNXM26; chebi:30089), C2H3O2, charge -1, SMILES CC(=O)[O-]
- ATP (MNXM3; chebi:30616), C10H12N5O13P3, charge -4, SMILES NC1=NC=NC2=C1N=CN2[C@@H]1O[C@H](COP(=O)([O-])OP(=O)([O-])OP(=O)([O-])[O-])[C@@H](O)[C@H]1O
EC numbers: 6.2.1.22 ([citrate (pro-3S)-lyase] ligase)

The same reaction in each source database:
- ModelSEED rxn06694 (Acetate:citrate-(pro-3S)-lyase(thiol-form) ligase (AMP-forming); R04449): ATP + Acetate + Citrate (pro-3S)-lyase (thiol form) = PPi + AMP + H+ + Citrate (pro-3S)-lyase (acetyl form)
